ANKS3-ANKS6 complex
Mus musculus, CORUM

Functions: renal water transport
Cell line: kidney
Purification: coimmunoprecipitation
Reference: PMID 26327442

Subunits (2):
- Anks3 (ankyrin repeat and sterile alpha motif domain containing 3): Ankyrin repeat and SAM domain-containing protein 3
- Anks6 (ankyrin repeat and sterile alpha motif domain containing 6): Ankyrin repeat and SAM domain-containing protein 6
